Reaction: AH2 (MNXM1102421) + 2,6-Dihydroxypseudooxynicotine (MNXM1368966) = 6-hydroxypseudooxynicotine (MNXM1412) + A (MNXM35) + H2O (WATER)
Not balanced or not checked.
Compounds:
- AH2 (MNXM1102421; seedM:cpd11610)
- 2,6-Dihydroxypseudooxynicotine (MNXM1368966; seedM:cpd14710), C10H15N2O3, charge 1, SMILES C[NH2+]CCCC(=O)C1=CCC(=O)NC1=O
- 6-hydroxypseudooxynicotine (MNXM1412; chebi:58682), C10H15N2O2, charge 1, SMILES C[NH2+]CCCC(=O)C1=CN=C(O)C=C1
- A (MNXM35; chebi:13193), H4*, charge 0, SMILES [H][*]([H])([H])[H]
- H2O (WATER; mnx:WATER), H2O, charge 0, SMILES [H]O[H]

The same reaction in each source database:
- ModelSEED: H2O + 6-Hydroxypseudooxynicotine + A = AH2 + 2,6-Dihydroxypseudooxynicotine

Names: 6-hydroxypseudooxynicotinemonooxygenase; 6-hydroxypseudooxynicotine dehydrogenase
EC numbers: 1.5.99.14 (6-hydroxypseudooxynicotine dehydrogenase)
Source identifiers: ModelSEED rxn39814
MetaNetX MNXR190331
